GSM1 (SGD:S000003639)
Organism: Saccharomyces cerevisiae S288C
Type: Gene Ontology causal activity model

Annotated activities:
- GSM1 has DNA-binding transcription factor activity [direct assay: PMID 16785442]
- GSM1 acts in regulation of transcription by RNA polymerase II [mutant phenotype: PMID 16785442]
- GSM1 has sequence-specific DNA binding [high throughput direct assay: PMID 19158363]
- GSM1 has zinc ion binding [automatically integrated combinatorial: PMID 30358795]
Other statements:
- GSM1 (located in nucleus) [curator inference: PMID 16785442]